D-ribose degradation in Streptomyces avermitilis (strain ATCC 31267 / DSM 46492 / JCM 5070 / NBRC 14893 / NCIMB 12804 / NRRL 8165 / MA-4680)

Class: Carbohydrate metabolism

Sub-pathway: D-ribose 5-phosphate from beta-D-ribopyranose
Step 1 of 2: D-ribose pyranase, gene rbsD (SAV_5316), UniProt Q82CM8, EC 5.4.99.62
  beta-D-ribopyranose = beta-D-ribofuranose [RHEA:25432]
  Location: Cytoplasm
  Evidence for the pathway: by sequence model
